Teicoplanin A2-2
KEGG compound C12046
Also called: Teichomycin A2 factor 2

## Properties
Formula: C88H97Cl2N9O33
Exact mass: 1877.5566
Mol weight: 1879.65

## Classification
Compounds with biological roles > Antibiotics > Polyketides and nonribosomal peptides > Non-ribosomal peptides

## Cross-references
CAS: 91032-26-7
PubChem: 14201
NIKKAJI: J332.125H
